Organism: Enterobacter sp. 638
Source: RegPrecise 3
Regulator type: Transcription factor
Regulation mode: repressor
Size: 5 genes in 2 operons
Method: comparative genomics reconstruction; positions are relative to the first gene's start codon

Regulated operons:
Operon nupG
  Site: TGTTTACAAAACAACA at -46 (score 4.5)
  nupG (Ent638_3369): nucleoside transporter, MFS family
Operon deoC-deoA-deoB-deoD
  Site: TGTTAGAATACTCACA at -62 (score 5.9)
  deoC (Ent638_0541): deoxyribose-phosphate aldolase
  deoA (Ent638_0542): thymidine phosphorylase
  deoB (Ent638_0543): phosphopentomutase
  deoD (Ent638_0544): purine-nucleoside phosphorylase

Regulon: DeoR regulon
Biological process: Deoxyribonucleoside utilization
Regulator family: DeoR
Regulator locus tag: Ent638_1331
Regulog: DeoR - Enterobacteriales
